Upregulation of phase II detoxifying enzymes by small molecule activators involves activation of the Nrf2-Keap1 pathway
Nrf2 Activators as Attractive Therapeutics for Diabetic Nephropathy. Judy B. de Haan. Diabetes. 2011 Nov;60(11):2683-2684. PMC3198074, F1

Upregulation of phase II detoxifying enzymes by small molecule activators involves activation of the Nrf2-Keap1 pathway. The transcription factor Nrf2 is held in an inactive state in the cytoplasm through its interaction with two molecules of its inhibitory partner, Keap1. Small molecule activators such as ebselen, sulforaphane, and bardoxolone interact with cysteine residues within Keap1 causing its dissociation from Nrf2. Specificity of a class of activator is thought to reside in the cysteine (cys) residue it interacts with. Unbound Nrf2 then translocates into the nucleus where it interacts with antioxidant response elements (AREs) of more than 300 genes. Upregulation of these phase II detoxification enzymes protects the cell against oxidative stress. Identification of clinically relevant small molecule activators of Nrf2 is offering promise as a new avenue for treatment against diseases such as diabetic nephropathy. (Adapted from Jung and Kwak [].)
